Simplified pathways involved in the biosynthesis of flavonoids in plants
MYB Transcription Factors as Regulators of Secondary Metabolism in Plants. Yunpeng Cao, et al. Biology (Basel). 2020 Mar;9(3):61. PMC7150910, F3

Simplified pathways involved in the biosynthesis of flavonoids in plants. The biosynthetic pathway is adapted from previous studies [,,]. PAL, phenylalanine ammonia-lyase; C4H, cinnamate 4-hydroxylase; 4CL, 4-coumaric acid:coenzyme A ligase; CHI, chalcone flavanone isomerase; F3H, flavanone 3-hydroxylase; CHS, chalcone synthase, DFR, dihydroflavonol 4-reductase; AS, anthocyanin synthase; IFS, isoflavonoid synthase; FLS, flavonol synthase; UF3GT, UDP-glucose: flavonoid 3-0-glucosyl-transferase.
